Mutation-inactivated KCNC3 to transport of potassium
KEGG network element N00973, Homo sapiens
Type: Variant

[Definition]
K+ // KCNC3* // K+(extracellular)

[Steps]
(1) The mutant KCNC3* fails to convert or move K+ (Potassium cation) to K+(extracellular) (Potassium cation).

[Variants]
* 3748v1 (KCNC3*)  KCNC3 mutation

[Metabolites]
* Potassium cation (C00238)

[Genes]
* KCNC3; potassium voltage-gated channel subfamily C member 3 (GeneID 3748)

[Network maps]
* Spinocerebellar ataxia (nt06462)

[Pathways]
* Spinocerebellar ataxia (hsa05017)

[Diseases]
* Spinocerebellar ataxia (SCA) (H00063)

[References]
* Irie T et al. Kv3.3 channels harbouring a mutation of spinocerebellar ataxia type 13 alter excitability and induce cell death in cultured cerebellar Purkinje cells. J Physiol 592:229-47 (2014) doi:10.1113/jphysiol.2013.264309
* Bushart DD et al. Precision medicine in spinocerebellar ataxias: treatment based on common mechanisms of disease. Ann Transl Med 4:25 (2016) doi:10.3978/j.issn.2305-5839.2016.01.06
